A KEGG ortholog group

[Functional classification]
* KEGG Orthology (KO) > Brite Hierarchies > Protein families: metabolism > Prenyltransferases
* Enzymes > 2. Transferases > 2.5  Transferring alkyl or aryl groups, other than methyl groups > 2.5.1  Transferring alkyl or aryl groups, other than methyl groups (only sub-subclass identified to date) > 2.5.1.142  this ortholog
* Prenyltransferases > Terpene biosynthesis > Prenyl diphosphate synthase

Name of this ortholog: nerylneryl diphosphate synthase
KEGG ortholog K22423
Symbol: CPT2
EC: 2.5.1.142

[References]
* Akhtar TA et al. The tomato cis-prenyltransferase gene family. Plant J 73:640-52 (2013) PMID:23134568
